Gimap1 (MGI:MGI:109368)
GO-CAM causal activity model. Organism: Mus musculus.

Annotated activities:
- Gimap1 has GTP binding [direct assay: PMID 11814688]
- Gimap1 acts causally upstream of or within B cell differentiation (occurs in spleen; results in acquisition of features of B cell) [mutant phenotype: PMID 20194894]
- Gimap1 acts causally upstream of or within T cell differentiation (occurs in spleen; results in acquisition of features of CD4-positive, alpha-beta T cell) [mutant phenotype: PMID 20194894]
- Gimap1 acts causally upstream of or within B cell differentiation (occurs in lymph node; results in acquisition of features of B cell) [mutant phenotype: PMID 20194894]
- Gimap1 acts causally upstream of or within T cell differentiation (occurs in lymph node; results in acquisition of features of CD4-positive, alpha-beta T cell) [mutant phenotype: PMID 20194894]
- Gimap1 acts causally upstream of or within T cell differentiation (occurs in spleen; results in acquisition of features of CD8-positive, alpha-beta T cell) [mutant phenotype: PMID 20194894]
- Gimap1 acts causally upstream of or within T cell differentiation (occurs in lymph node; results in acquisition of features of CD8-positive, alpha-beta T cell) [mutant phenotype: PMID 20194894]
Other statements:
- Gimap1 (located in endoplasmic reticulum) [direct assay: PMID 11814688]